EC 1.14.17.3: peptidylglycine monooxygenase (BRENDA) (part 2 of 6)
Reaction: peptidylglycine + ascorbate + O2 = peptidyl(2-hydroxyglycine) + dehydroascorbate + H2O
Metals and ions in Rattus norvegicus: Cu2+ (a copper protein) [Glembotski 1985]; Cu2+ (Cu2+ is absolutely required for optimal activity) [Glembotski 1985, Merkler 1991, Merkler 1995]; Cu2+ (Cu2+ strongly stimulates activity) [Glembotski 1984]; Cu2+ [Oyarce 1993, Girard 1999, Francisco 2002, Sharma 2009, Chufan 2010]; Cu2+ (required for alpha-hydroxylation step) [Bell 1997, Francisco 1998]; Zn2+ (required for alpha-amidation step) [Bell 1997]; Cu2+ (Cu2+ to protein ration is 0.97) [Jaron 2001]; Cu2+ (mutant H172A has reduced copper content: below 0.3 Cu2+ per protein molecule) [Jaron 2002]; Cu2+ (bifunctional copper- and zinc-dependent enzyme) [Miller 2003]; Zn2+ (bifunctional copper- and zinc-dependent enzyme) [Miller 2003]; copper (dependent on, copper-deficiency decreases the enzyme activity, tissue copper status, overview) [Prohaska 2005]; Cu2+ (required, reductive activation of Cu(II)-OOH to generate a reactive copper-oxo species) [Francisco 2003]; Cu2+ (dependent on, metalloenzyme, binding analysis) [Bell 2003]; copper (inter-copper electron transfer, mechanism, structure, 2 copper atoms per enzyme) [Francisco 2004]; Cu2+ (required for peptidylglycine alpha-hydroxylating monooxygenase) [Barratt 2004]; Cu2+ (oxygen activation by the noncoupled binuclear copper site, analysis of structure and electron transfer mechanism, formation of a CuIIM-OOH reaction intermediate, thermodynamics) [Chen 2004]; copper (metalloenzyme, required for catalysis, bound at the active site) [Owen 2004]; Cu2+ (requirred) [Bauman 2006a, Bauman 2006b]; Cu2+ (a copper enzyme, copper binding ratios of recombinant catalytic core, overview) [Bauman 2007]; Cu2+ (a noncoupled dicopper enzyme) [de la Lande 2007]; copper [McIntyre 2009]; Cu2+ (required) [McIntyre 2009]; Cu2+ (peptidylglycine alpha-hydroxylating monooxygenase) [McIntyre 2010]; Zn2+ (peptigylamidoglycolate lyase) [McIntyre 2010]; Cu2+ (a pair of uncoupled copper centers separated by 11 A termed CuH and CuM, an unusual Cu(I)S-Met interaction at the oxygen binding M-site, and the postulated Cu(II)-superoxo intermediate, structure and chemistry of the individual metal centers. The copper centers are involved in the catalytic mechanism, the M-center binds two histidines and a methionine at all pHs, while the H-center is two-coordinate at neutral pH but coordinated another methionine S ligand at low pH. Analysis of CO complex formations of wild-type and mutant enzymes at pH 3.5-7.5, detailed overview) [Chauhan 2014]; Ag(I) is iso-electronic with Cu(I) and has been shown to be handled by similar cellular transport processes. Although complexes of Ag in the Ag(III) state exists, the instability of the Ag(II) state renders the metal unsuitable for a functional substitute for copper in enzymes such as PHM. When enzyme mutants H107A/H108A and M109I (a wild-type analogue with both copper sites intact) are incubated with excess AgNO3, each variant binds a single Ag(I) ion, from which it is inferred that Ag(I) binds selectively at the M-center with little or no affinity for the H-center [Chauhan 2014]
Metals and ions in Rattus norvegicus: Cu2+ (a dicopper enzyme, copper reconstitution of recombinant purified wild-type and mutant enzymes, modeling of the active site structure of PHM showing the M-center and H-center with substrate, overview) [Chauhan 2016]; Cu2+ (dependent on, two coopper ions, CuM is coordinated by His242, His244 and Met314, while CuH is bound to His107, His108, and His172. The catalytic reaction requires both copper ions to cycle between Cu(II) and Cu(I) oxidation states. Two conformations at CuM in which the second CO band depends on the mode of substrate binding and may thus report on a substrate-induced catalytically active configuration. Upon substrate addition, the lower (nyCO) band is amplified while the other decreases, but not at a 1:1 ratio, indicating an equilibrium which is shifted in the presence of substrate. Crystal structure of CuM and CuH sites, overview) [Kline 2016]; copper two distinct Cu centers are located in the protein active site. Of the two distinct Cu centers in the protein active site (separated by 11 A), the CuH site, believed to serve primarily as an electron transfer site, is coordinated by three histidines, H107, H108, H172, in a roughly T-shaped geometry. The CuM site, where oxygen binding and hydroxylation occur, has a mixed coordination sphere consisting of two histidines, H242, and H244, and a methionine, M314. Reaction mechanism, overview. Reaction of wild-type enzyme PHM with CO (an oxygen analogue) produces the M-site CO complex, which shows a unique XES spectrum that can be computationally reproduced by including interactions between Cu(I) and the CO ligand. The valence-to-core (VtC) region can serve as a probe of not only ligand speciation, but also offer insight into the coordination geometry, in a fashion similar to XAS pre-edges, and may be sufficiently sensitive to the coordination of exogenous ligands to be useful in the study of reaction mechanisms. Application of X-ray emission spectroscopy to copper proteins via a study of a series of mixed His-Met copper sites where the ligand set varies in a systematic way between the His3 and Met3 limits. The sites are derived from the wild-type peptidylglycine monooxygenase (PHM), two single-site variants which replicate each of its two copper sites (CuM-site and CuH-site), and the transporters CusF and CusB. Structure analysis of copper centers of wild-type and mutant enzymes [Martin-Diaconescu 2016]; Cu2+ (a bicopper enzyme, two noninteracting copper atoms, involved in reaction mechanism, detailed overview) [Abad 2014]
Metals and ions in Rattus norvegicus: Cu2+ (the cuproenzyme PAM requires copper to catalyze peptide amidation) [Bonnemaison 2015]
Activators (+) in Rattus norvegicus: dexamethasone (increases gene expression 1.6fold, northern blot analysis) [Girard 1999]; enzyme expression is induced by androgen-deprivation therapy [Owen 2004]; O2 (substrate binding triggers oxygen activation in peptidylglycine monooygenase) [Kline 2016]
Inhibitors (-) in Rattus norvegicus: ascorbate (above 0.4 mM for the purified enzyme, above 1.5 mM for the enzyme in crude extract) [Glembotski 1985]; Cu2+ (at higher concentration) [Glembotski 1985]; diethyldithiocarbamate (copper chelator) [Glembotski 1985]; adrenocorticotrophic hormone(1-10) [Glembotski 1984]; alpha-N-acetyl-adrenocorticotrophic hormone(1-14) [Glembotski 1984]; endorphin(51-61)NH2 (i.e. pro-adrenocorticotrophic hormone(1-10)) [Glembotski 1984]; endorphins (and proendorphins) [Glembotski 1984]; peptides (especially those with COOH-terminal glycine residues) [Glembotski 1984]; sulfite (irreversible inactivation is Cu2+-dependent) [Merkler 1995]; EDTA (recombinant enzyme, alpha-hydroxylation activity can be restored by Mn2+, Zn2+, Cd2+, and Co2+, but not by Ca2+, Cu2+, Mg2+, and Fe3+) [Bell 1997]; copper-deficiency decreases the enzyme activity [Prohaska 2005]; hippuric acid [Francisco 2003]; 4-Phenyl-3-butenoic acid (binds to the lumenal side of the enzyme where the peptidylglycine alpha-hydroxylating PHM activity is localized) [Labrador 2004]; gamma-keto acid [Barratt 2004]; glycolate [Barratt 2004]; inhibition of peptidylglycine alpha-amidating monooxygenase by exploitation of factors affecting the stability and ease of formation of glycyl radicals, diverse glycine derivatives or substitutes, overview [Barratt 2004]; 4-Phenyl-3-butenoic acid [Bauer 2007]; 5-(acetylamino)-4-oxo-6-phenyl-2-hexenoic acid [Bauer 2007]; 5-(acetylamino)-4-oxo-6-phenyl-2-hexenoic acid methyl ester [Bauer 2007]; (CBZ-hydrazido)glycine [Merkler 2008]; (nicotinamidomethyl)phosphonic acid [Merkler 2008]; (S)-N-CBZ-4-amino-2-hydroxybutyric acid [Merkler 2008]; 3-benzoylpropionic acid [Merkler 2008]; 6-O-palmitoyl-L-ascorbate [Merkler 2008]; glutathione ethyl ester [Merkler 2008]; N,S-dibenzoyl-L-cysteine [Merkler 2008]; N-(benzoyl)-D-serine [Merkler 2008]; N-(thiobenzoyl)-(D,L)-alanine [Merkler 2008]; N-benzylglycine [Merkler 2008]; N-phenylthiohydantoic acid [Merkler 2008]; O-(phenylcarbamoyl)glycolic acid [Merkler 2008]; O-benzamidoglycolic acid [Merkler 2008]; Pro-Leu-Gly hydroxamic acid [Merkler 2008]; S-(2-phenylthioacetyl)thioglycolic acid [Merkler 2008]; S-(3-phenylthiopropionyl)thioglycolic acid [Merkler 2008]; S-(4-methylthiobenzoyl)thioglycolic acid [Merkler 2008]; S-(4-methylthiobenzoyl)thioglycolic acid ethyl ester [Merkler 2008]; S-(phenylthiocarbamoyl)-3-mercaptopropionic acid [Merkler 2008]; S-(phenylthiocarbamoyl)thioglycolic acid [Merkler 2008]; S-(thiobenzoyl)-(R,S)-thiolactic acid [Merkler 2008]
Inhibitors (-) in Rattus norvegicus: S-(thiobenzoyl)-4-mercapto-4-cyanopentanoic acid [Merkler 2008]; S-(thiobenzoyl)thioglycolic acid [Merkler 2008]; S-(thiolauroyl)thioglycolic acid [Merkler 2008]; S-phenylmercaptoacetic acid [Merkler 2008]; Salicylhydroxamic acid [Merkler 2008]; 2-trifluoromethylcinnamic acid [McIntyre 2016]; 3,4-methylenedioxycinnamic acid [McIntyre 2016]; 3-(3-pyridyl)acrylic acid [McIntyre 2016]; 4-aminocinnamic acid [McIntyre 2016]; 4-nitrocinnamic acid [McIntyre 2016]; Cinnamic acid [McIntyre 2016]; N,N-dimethyl-4-aminocinnamic acid [McIntyre 2016]; N-dansyl-4-aminocinnamic acid [McIntyre 2016]; perdeuterated cinnamic acid [McIntyre 2016]; phenylpropionic acid [McIntyre 2016]; Urocanic acid [McIntyre 2016]
Ki in Rattus norvegicus: 0.0006 mM for endorphin(51-61)NH2 [Glembotski 1984]; 0.001 mM for alpha-N-acetyl-adrenocorticotrophic hormone(1-14) [Glembotski 1984]; 0.005 mM for adrenocorticotrophic hormone (1-10) [Glembotski 1984]; 2.9 mM for hippuric acid (pH 6.0, 37°C, [1H2]-hippuric acid, wild-type enzyme) [Francisco 2003]; 4.5 mM for hippuric acid (pH 6.0, 37°C, [2H2]-hippuric acid, wild-type enzyme) [Francisco 2003]; 7 mM for hippuric acid (pH 6.0, 37°C, [2H2]-hippuric acid, mutant Y318F) [Francisco 2003]; 22 mM for hippuric acid (pH 6.0, 37°C, [1H2]-hippuric acid, mutant Y318F) [Francisco 2003]; 0.00054 mM for S-(thiolauroyl)thioglycolic acid (Ki,s) [Merkler 2008]; 0.0026 mM for S-(phenylthiocarbamoyl)-3-mercaptopropionic acid (Ki,s) [Merkler 2008]; 0.0035 mM for S-(4-methylthiobenzoyl)thioglycolic acid (Ki,s) [Merkler 2008]; 0.0057 mM for S-(thiobenzoyl)-4-mercapto-4-cyanopentanoic acid (Ki,s) [Merkler 2008]; 0.0072 mM for N-(thiobenzoyl)-(D,L)-alanine (Ki,s) [Merkler 2008]; 0.0079 mM for S-(2-phenylthioacetyl)thioglycolic acid (Ki,s) [Merkler 2008]; 0.0086 mM for S-(phenylthiocarbamoyl)thioglycolic acid (Ki,s) [Merkler 2008]; 0.0094 mM for S-(3-phenylthiopropionyl)thioglycolic acid (Ki,s) [Merkler 2008]; 0.035 mM for 6-O-palmitoyl-L-ascorbate (Ki,s) [Merkler 2008]; 0.039 mM for S-(thiobenzoyl)thioglycolic acid (Ki,s) [Merkler 2008]; 0.054 mM for O-(phenylcarbamoyl)glycolic acid (Ki,s) [Merkler 2008]; 0.058 mM for S-(thiobenzoyl)-(R,S)-thiolactic acid (Ki,s) [Merkler 2008]; 0.066 mM for glutathione ethyl ester (Ki,s) [Merkler 2008]; 0.069 mM for N,S-dibenzoyl-L-cysteine (Ki,s) [Merkler 2008]; 0.11 mM for N-phenylthiohydantoic acid (Ki,s) [Merkler 2008]; 0.11 mM for S-(4-methylthiobenzoyl)thioglycolic acid ethyl ester (Ki,s) [Merkler 2008]; 0.3 mM for Salicylhydroxamic acid (Ki,s) [Merkler 2008]; 0.38 mM for S-phenylmercaptoacetic acid (Ki,s) [Merkler 2008]; 1 mM for O-benzamidoglycolic acid (Ki,s) [Merkler 2008]; 1 mM for Pro-Leu-Gly hydroxamic acid (Ki,s) [Merkler 2008]; 1.4 mM for (S)-N-CBZ-4-amino-2-hydroxybutyric acid (Ki,s) [Merkler 2008]; 1.5 mM for N-(benzoyl)-D-serine (Ki,s) [Merkler 2008]; 2.9 mM for 3-benzoylpropionic acid (Ki,s) [Merkler 2008]; 7.9 mM for (CBZ-hydrazido)glycine (Ki,s) [Merkler 2008]; 18 mM for N-benzylglycine (Ki,s) [Merkler 2008]; 75 mM for (nicotinamidomethyl)phosphonic acid (Ki,s, larger than 75) [Merkler 2008]; 0.01 mM for N-dansyl-4-aminocinnamic acid (37°C, pH 6.0) [McIntyre 2016]; 0.2 mM for 2-trifluoromethylcinnamic acid (37°C, pH 6.0) [McIntyre 2016]
Ki in Rattus norvegicus: 0.3 mM for 3,4-methylenedioxycinnamic acid (37°C, pH 6.0) [McIntyre 2016]; 0.5 mM for 4-aminocinnamic acid (37°C, pH 6.0) [McIntyre 2016]; 0.6 mM for 4-nitrocinnamic acid (37°C, pH 6.0) [McIntyre 2016]; 2 mM for phenylpropionic acid (37°C, pH 6.0) [McIntyre 2016]; 3 mM for N,N-dimethyl-4-aminocinnamic acid (37°C, pH 6.0) [McIntyre 2016]; 4 mM for Cinnamic acid (37°C, pH 6.0) [McIntyre 2016]; 4 mM for perdeuterated cinnamic acid (37°C, pH 6.0) [McIntyre 2016]; 6 mM for 3-(3-pyridyl)acrylic acid (37°C, pH 6.0) [McIntyre 2016]
KM in Rattus norvegicus: Km for D-Tyr-Val-Gly depends on concentration of ascorbate, Km for ascorbate is constant over a wide range of D-Tyr-Val-Gly concentration [Glembotski 1985]; 0.003 mM for dansyl-Tyr-Val-Gly (recombinant enzyme) [Beaudry 1990]; different assay methods [Merkler 1991]; 0.016 mM for S-decyl-glutathione (pH 6.0, 37°C) [Miller 2003]; 0.027 mM for S-(4-nitrobenzyl)-glutathione (pH 6.0, 37°C) [Miller 2003]; 0.032 mM for S-octyl-glutathione (pH 6.0, 37°C) [Miller 2003]; 0.035 mM for leukotriene C4 (pH 6.0, 37°C) [Miller 2003]; 0.035 mM for S-hexyl-glutathione (pH 6.0, 37°C) [Miller 2003]; 0.067 mM for S-butyl-glutathione (pH 6.0, 37°C) [Miller 2003]; 0.1 mM for N-decanoylglycine (pH 6.0, 37°C) [Miller 2003]; 0.11 mM for S-propyl-glutathione (pH 6.0, 37°C) [Miller 2003]; 0.13 mM for glutathione (pH 6.0, 37°C) [Miller 2003]; 0.22 mM for D-Tyr-Val-Gly (pH 6.0, 37°C) [Miller 2003]; 0.23 mM for S-ethyl-glutathione (pH 6.0, 37°C) [Miller 2003]; 0.27 mM for S-methyl-glutathione (pH 6.0, 37°C) [Miller 2003]; 0.42 mM for N-hexanoylglycine (pH 6.0, 37°C) [Miller 2003]; 1.1 mM for S-(1,2-dicarboxyethyl)-glutathione (pH 6.0, 37°C) [Miller 2003]; 2.1 mM for gamma-Glu-Gly-Gly (pH 6.0, 37°C) [Miller 2003]; 9.3 mM for N-acetylglycine (pH 6.0, 37°C) [Miller 2003]; competitive and noncompetitive kinetic isotope effects in wild-type enzyme and mutant Y318F, kinetic mechanism [Francisco 2003]; fluorescence spectroscopic analysis of intrinsic tryptophan [Bell 2003]; 0.0012 mM for N-acetyl-Tyr-Val-Gly (purified recombinant wild-type enzyme, pH 7.0) [Bell 2003]; 0.0023 mM for N-acetyl-Tyr-Val-Gly (purified recombinant mutant Y79W, pH 7.0) [Bell 2003]; 0.0029 mM for N-acetyl-Tyr-Val-Gly (purified recombinant mutant Q170A, pH 7.0) [Bell 2003]; 0.0063 mM for N-acetyl-Tyr-Val-Gly (purified recombinant wild-type enzyme, pH 5.5) [Bell 2003]; 0.0065 mM for N-acetyl-Tyr-Val-Gly (purified recombinant mutant Q170A, pH 5.5) [Bell 2003]; 0.009 mM for peptidylglycine (transiently expressed mutants Q170N and Q170L, pH 5.5) [Bell 2003]; 0.0098 mM for N-acetyl-Tyr-Val-Gly (purified recombinant mutant Y79W, pH 5.5) [Bell 2003]; 0.01 mM for peptidylglycine (transiently expressed mutant Q170E, pH 5.5) [Bell 2003]; 0.011 mM for peptidylglycine (transiently expressed wild-type enzyme, pH 5.5) [Bell 2003]; 0.018 mM for peptidylglycine (transiently expressed mutants Q170A and Y79W, pH 5.5) [Bell 2003]; kinetics [Francisco 2004]; 1.3 mM for N-benzoylglycine [Barratt 2004]; 4.1 mM for N-trifluoroacetylglycine [Barratt 2004]
KM in Rattus norvegicus: 9.3 mM for N-acetylglycine [Barratt 2004]; reaction thermodynamics [Chen 2004]; 0.00091 mM for dansyl-D-Tyr-Val-Gly (at pH 7.0) [Bauman 2006a]; 0.003 mM for dansyl-D-Tyr-Val-Gly (at pH 6.0) [Bauman 2006a]; 0.0066 mM for dansyl-D-Tyr-Val-Gly (at pH 5.0) [Bauman 2006a]; 0.0072 mM for dansyl-D-Tyr-Val-Gly (at pH 5.5) [Bauman 2006a]; 0.0051 mM for dansyl-D-Tyr-Val-Gly (100 mM MES, pH 5.5, 0.2 mM dansyl-D-Tyr-Val-Gly, 5 microM CuSO4, ascorbate) [Bauman 2006b]; 0.8 mM for dansyl-D-Tyr-Val-Gly (100 mM MES, pH 5.5, 0.2 mM dansyl-D-Tyr-Val-Gly, 5 microM CuSO4, 1 mM H2O2) [Bauman 2006b]; 2.78 mM for H2O2 (100 mM MES, pH 5.5, 0.2 mM dansyl-D-Tyr-Val-Gly, 5 microM CuSO4, H2O2) [Bauman 2006b]; 0.024 mM for phenylthioacetylglycine (apparent KM) [Merkler 2008]; 0.031 mM for N-dansyl-Tyr-Val-D-Ala (apparent KM) [Merkler 2008]; 0.036 mM for 2-pyridylmercaptoacetylglycine (apparent KM) [Merkler 2008]; 0.038 mM for 3-phenylthiopropionylglycine (apparent KM) [Merkler 2008]; 0.051 mM for 6-phenylhexanoylglycine (apparent KM) [Merkler 2008]; 0.059 mM for N-[(benzylmercapto)carbonyl]glycine (apparent KM) [Merkler 2008]; 0.078 mM for hippuryl-Gly (apparent KM) [Merkler 2008]; 0.1 mM for 8-phenyloctanoylglycine (apparent KM) [Merkler 2008]; 0.11 mM for 4-nitrobenzoyl-Gly-Gly (apparent KM) [Merkler 2008]; 0.15 mM for 5-phenylpentanoylglycine (apparent KM) [Merkler 2008]; 0.16 mM for N-(Phenylacetyl)glycine (apparent KM) [Merkler 2008]; 0.16 mM for 4-phenylbutyrylglycine (apparent KM) [Merkler 2008]; 0.19 mM for phenylmercaptoacetylglycine (apparent KM) [Merkler 2008]; 0.22 mM for 2-propylmercaptoacetylglycine (apparent KM) [Merkler 2008]; 0.23 mM for cinnamoylglycine (apparent KM) [Merkler 2008]; 0.28 mM for isocaproylglycine (apparent KM) [Merkler 2008]; 0.3 mM for 3-indolylacetylglycine (apparent KM) [Merkler 2008]; 0.3 mM for tBOC-Gly-Gly (apparent KM) [Merkler 2008]; 0.31 mM for L-pyroglutamyl-Gly (apparent KM) [Merkler 2008]; 0.31 mM for hippuryl-Gly-Gly (apparent KM) [Merkler 2008]; 0.36 mM for phenylhydantoic acid (apparent KM) [Merkler 2008]; 0.42 mM for chloroacetyl-Gly-Gly (apparent KM) [Merkler 2008]; 0.47 mM for 4-nitrohippuric acid (apparent KM) [Merkler 2008]; 0.52 mM for 4-bromohippuric acid (apparent KM) [Merkler 2008]; 0.59 mM for CBZ-glycine (apparent KM) [Merkler 2008]; 0.62 mM for 4-chlorohippuric acid (apparent KM) [Merkler 2008]; 0.77 mM for 4-trifluoromethylhippuric acid (apparent KM) [Merkler 2008]; 0.82 mM for 4-methoxyhippuric acid (apparent KM) [Merkler 2008]
KM in Rattus norvegicus: 0.86 mM for 2-hydroxyhippuric acid (apparent KM) [Merkler 2008]; 0.9 mM for N-[(2-phenylcyclopropyl)carbonyl]glycine (apparent KM) [Merkler 2008]; 0.94 mM for hydrocinnamoylglycine (apparent KM) [Merkler 2008]; 1.2 mM for 4-ethylhippuric acid (apparent KM) [Merkler 2008]; 1.2 mM for 4-propylhippuric acid (apparent KM) [Merkler 2008]; 1.2 mM for 3-(2-furyl)acryloylglycine (apparent KM) [Merkler 2008]; 1.3 mM for hippuric acid (apparent KM) [Merkler 2008]; 1.4 mM for 2-aminohippuric acid (apparent KM) [Merkler 2008]; 1.4 mM for 3-methylhippuric acid (apparent KM) [Merkler 2008]; 1.5 mM for acetyl-Gly-Gly (apparent KM) [Merkler 2008]; 1.6 mM for N-(2-thienylcarbonyl)glycine (apparent KM) [Merkler 2008]; 1.7 mM for 4-hydroxyhippuric acid (apparent KM) [Merkler 2008]; 1.8 mM for 4-methylhippuric acid (apparent KM) [Merkler 2008]; 1.9 mM for nicotinuric acid (apparent KM) [Merkler 2008]; 2.2 mM for 3-chlorohippuric acid (apparent KM) [Merkler 2008]; 2.6 mM for 4-aminohippuric acid (apparent KM) [Merkler 2008]; 2.7 mM for N-(2-furoyl)glycine (apparent KM) [Merkler 2008]; 3.4 mM for 2-iodohippuric acid (apparent KM) [Merkler 2008]; 3.7 mM for tBOC-Gly (apparent KM) [Merkler 2008]; 4.1 mM for N-(alpha-methylhydrocinnamoyl)glycine (apparent KM) [Merkler 2008]; 4.3 mM for 2-methylhippuric acid (apparent KM) [Merkler 2008]; 9.3 mM for N-acetylglycine (apparent KM) [Merkler 2008]; 19 mM for 2,6-difluorohippuric acid (apparent KM) [Merkler 2008]; 35 mM for CBZ-D-alanine (apparent KM) [Merkler 2008]; 84 mM for benzoyl-D-alanine (apparent KM) [Merkler 2008]; 1400 mM for acetyl-D-alanine (apparent KM) [Merkler 2008]; 95.37 mM for O2 (protiated) [McIntyre 2009]; 658.1 mM for O2 (deuterated) [McIntyre 2009]; 0.0025 mM for N-Dan-Tyr-Val-Gly (PHM activity in the soluble fraction of control and intermittent hypoxia brain stem ectracts) [Sharma 2009]; 0.1 mM for O2 (substrate N-decanoylglycine, pH 6.0, 37°C) [McIntyre 2010]; 0.11 mM for N-decanoylglycine (pH 6.0, 37°C) [McIntyre 2010]; 0.11 mM for O2 (substrate N-octanoylglycine, pH 6.0, 37°C) [McIntyre 2010]; 0.15 mM for O2 (substrate N-hexanoylglycine, pH 6.0, 37°C) [McIntyre 2010]; 0.17 mM for O2 (substrate N-butyrylglycine, pH 6.0, 37°C) [McIntyre 2010]; 0.2 mM for N-octanoylglycine (pH 6.0, 37°C) [McIntyre 2010]; 0.21 mM for O2 (substrate N-propionylglycine, pH 6.0, 37°C) [McIntyre 2010]; 0.23 mM for O2 (substrate N-acetylglycine, pH 6.0, 37°C) [McIntyre 2010]; 0.58 mM for N-hexanoylglycine (pH 6.0, 37°C) [McIntyre 2010]
KM in Rattus norvegicus: 2.3 mM for N-butyrylglycine (pH 6.0, 37°C) [McIntyre 2010]; 2.4 mM for N-propionylglycine (pH 6.0, 37°C) [McIntyre 2010]; 18 mM for N-acetylglycine (pH 6.0, 37°C) [McIntyre 2010]; stopped-flow reduction kinetics of wild-type and mutant enzymes using the chromophoric agent N,N-dimethyl-4-phenylenediamine (DMPD) as the reductant, overview [Chauhan 2016]
kcat in Rattus norvegicus: 5 s-1 for N-dansyl-Tyr-Val-Gly [Mehta 1988]; 3 s-1 for N-benzoylglycine (15°C) [Francisco 2002]; 14.5 s-1 for N-benzoylglycine (37°C) [Francisco 2002]; intrinsic rate constants for wild-type and mutant Y318F enzyme [Francisco 2003]; 13.6 s-1 for hippuric acid (pH 6.0, 37°C, [2H2]-hippuric acid, mutant Y318F) [Francisco 2003]; 25 s-1 for hippuric acid (pH 6.0, 37°C, [2H2]-hippuric acid, wild-type enzyme) [Francisco 2003]; 27.6 s-1 for hippuric acid (pH 6.0, 37°C, [1H2]-hippuric acid, mutant Y318F) [Francisco 2003]; 39.1 s-1 for hippuric acid (pH 6.0, 37°C, [1H2]-hippuric acid, wild-type enzyme) [Francisco 2003]; 0.0035 s-1 for N-acetyl-Tyr-Val-Gly (purified recombinant mutant Y79W, pH 7.0) [Bell 2003]; 0.09 s-1 for N-acetyl-Tyr-Val-Gly (purified recombinant mutant Y79W, pH 5.5) [Bell 2003]; 0.53 s-1 for N-acetyl-Tyr-Val-Gly (purified recombinant wild-type enzyme, pH 7.0) [Bell 2003]; 0.62 s-1 for N-acetyl-Tyr-Val-Gly (purified recombinant mutant Q170A, pH 7.0) [Bell 2003]; 14 s-1 for N-acetyl-Tyr-Val-Gly (purified recombinant mutant Q170A, pH 5.5) [Bell 2003]; 15 s-1 for N-acetyl-Tyr-Val-Gly (purified recombinant wild-type enzyme, pH 5.5) [Bell 2003]; 17 s-1 for dansyl-Gly-Gly-Ser-CO-NH-CH2-COOH (pH 6.0, 37°C, recombinant enzyme) [Francisco 2004]; 37 s-1 for HOOC-NH-CH2-COOH (pH 6.0, 37°C, recombinant enzyme) [Francisco 2004]; 5 s-1 for (25R)-3beta-hydroxycholest-5-en-27-oate (100 mM MES, pH 5.5, 0.2 mM dansyl-D-Tyr-Val-Gly, 5 microM CuSO4, H2O2) [Bauman 2006b]; 9.2 s-1 for N-dansyl-L-Tyr-L-Val-Gly (100 mM MES, pH 5.5, 0.2 mM dansyl-D-Tyr-Val-Gly, 5 microM CuSO4, ascorbate) [Bauman 2006b]
Specific activity in Rattus norvegicus: 1.15 µmol/min/mg (recombinant purified enzyme) [Beaudry 1990]; very low activity in crude subcellular preparations [Glembotski 1984]; 2.07 µmol/min/mg (purified enzyme) [Mehta 1988]; very low activity in H9c2 cells, no ascorbate in assay mixture [Girard 1999]; 0.0000000004 µmol/min/mg (H9c2 cells) [Girard 1999]; 5.9 µmol/min/mg (purified recombinant enzyme) [Jaron 2001]; 3 µmol/min/mg (purified recombinant enzyme) [Miller 2003]; 3 µmol/min/mg (O2) [Merkler 2008]; 0.000000112 µmol/min/mg (PHM activity, normoxia, medulla, dorsal) [Sharma 2009]; 0.000000155 µmol/min/mg (PAM activity, normoxia, control) [Sharma 2009]; 0.0000002 µmol/min/mg (PHM activity, normoxia, medulla, ventral) [Sharma 2009]; 0.000000202 µmol/min/mg (PHM activity, normoxia, control) [Sharma 2009]; 0.000000207 µmol/min/mg (PAM activity, continuous hypobaric hypoxia, 10 days) [Sharma 2009]; 0.000000222 µmol/min/mg (PHM activity, normoxia, pons, ventral) [Sharma 2009]; 0.000000268 µmol/min/mg (PAM activity, intermittent hypoxia, 1 day) [Sharma 2009]; 0.000000298 µmol/min/mg (PHM activity, intermittent hypoxia, 1 day) [Sharma 2009]; 0.000000312 µmol/min/mg (PHM activity, intermittent hypoxia, medulla, dorsal) [Sharma 2009]; 0.000000315 µmol/min/mg (PHM activity, continuous hypobaric hypoxia, 10 days) [Sharma 2009]; 0.000000578 µmol/min/mg (PHM activity, intermittent hypoxia, 3 days) [Sharma 2009]; 0.000000648 µmol/min/mg (PHM activity, intermittent hypoxia, 10 days) [Sharma 2009]; 0.00000066 µmol/min/mg (PAM activity, intermittent hypoxia, 3 days) [Sharma 2009]; 0.000000667 µmol/min/mg (PHM activity, normoxia, pons, dorsal) [Sharma 2009]; 0.0000008 µmol/min/mg (PHM activity, intermittent hypoxia, medulla, ventral) [Sharma 2009]; 0.000000888 µmol/min/mg (PHM activity, intermittent hypoxia, ventral) [Sharma 2009]; 0.000000907 µmol/min/mg (PAM activity, intermittent hypoxia, 10 days) [Sharma 2009]; 0.0000016 µmol/min/mg (PHM activity, intermittent hypoxia, pons, dorsal) [Sharma 2009]
Function in Rattus norvegicus: structure of the PHM enzyme active site taken from PDB ID 1OPM structure with bound substrate diiodotyrosylglycine: the H-site coordinates to the Ndelta atom of H107, H108, and Nepsilon of H172, and the oxygen binding (catalytic) M-site coordinates to Nepsilon of H242 and H244 and the thiother S of M314. The side chain of the conserved E313 forms an H-bond to the main chain amide nitrogen of H244 [Chauhan 2014]; substrate binding triggers oxygen activation in peptidylglycine monooygenase [Kline 2016]; solvent-exposed active site of enzyme PHM [Abad 2014]; physiological function (peptidylglycine alpha-hydroxylating monooxygenase catalyzes the generation of C-terminal carboxamides of peptide hormones, neurotransmitters, and growth factors for biological activation. The enzyme is a noninteracting bicopper enzyme that stereospecifically hydroxylates the terminal glycine of small peptides for its later amidation. Neuroendocrine messengers, such as oxytocin, rely on the biological activity of this enzyme. Each catalytic turnover requires one oxygen molecule, two protons from the solvent, and two electrons) [Abad 2014]; malfunction (disruption of AP-1-dependent late endosomal trafficking diminishes the ability of PAM to retain copper and produce amidated peptides. Impaired AP-1 function alters luminal copper delivery to PAM. Altered luminal cuproenzyme function may contribute to diseases associated with diminished AP-1 function. Reduced AP-1 function makes 18-kDa fragment amidation more sensitive to inhibition by bathocuproine disulfonate, a cell-impermeant Cu(I) chelator. The endocytic trafficking of PAM is altered, and PAM-1 accumulates on the cell surface when AP-1 levels are reduced) [Bonnemaison 2015]; physiological function (in neuroendocrine cells, ATP7A provides copper to peptidylglycine alpha-amidating monooxygenase (PAM), an essential enzyme that requires copper to catalyze peptide amidation, one of the final steps in the production of bioactive peptides. Trafficking of Atp7a, a copper pump, and the cuproenzyme PAM-1 depend on adaptor protein-1 complex (AP-1). The enzyme is involved in the prohormone POMC processing pathway and constitutive-like secretion, overview. Production of the amidated products of POMC (18-kDa fragment-NH2, JP-NH2, and ACTH(1-13)NH2) requires both PAM and Atp7a, Atp7a concentrates in the Golgi region in pituitary cells) [Bonnemaison 2015]; metabolism (the enzyme catalyzes the final reaction in the maturation of alpha-amidated peptide hormones) [McIntyre 2016]
Expression in Rattus norvegicus: up-regulated (intermittent hypoxia activates peptidylglycine alpha-amidating monooxygenase via reactive oxygen species-mediated proteolytic processing) [Sharma 2009]
Localisation in Rattus norvegicus: secretory granule [Glembotski 1985, Glembotski 1984]; cytoplasm [Oyarce 1993]; membrane (integral membrane) [Oyarce 1993]; membrane (from neurosecretory vesicles) [Oyarce 1993]; distribution of membrane-bound and soluble peptidylglycine alpha-hydroxylating activity [Oyarce 1993]; extracellular (recombinant enzyme secreted into medium) [Merkler 1995, Bell 1997, Francisco 1998]; membrane (transmembrane protein with lumenal and cytoplasmic parts, overview, abundant in atrial secretory vesicles) [Labrador 2004]; vesicle (from atrial myocytes, enzyme is recruited by aggregates of pro-atrial natriuretic peptide proANP, N-terminally deleted proANP is inhibited in recruiting the enzyme) [Labrador 2004]; vesicle (neurosecretory) [Francisco 2004]; endoplasmic reticulum membrane (integral membrane enzyme) [Bonnemaison 2015]; Golgi apparatus (quantification of PAM endocytic trafficking to the trans-Golgi network) [Bonnemaison 2015]

References:
[Glembotski 1985] Glembotski, C.C. Further characterization of the peptidyl alpha-amidating enzyme in rat anterior pituitary secretory granules (1985), Arch. Biochem. Biophys., 241, 673-683.
[Beaudry 1990] Beaudry, G.A.; Mehta, N.M.; Ray, M.I.; Bertelsen, A.H. Purification and characterization of functional recombinant alpha-amidating enzyme secreted from mammalian cells (1990), J. Biol. Chem., 265, 17694-17699.
[Merkler 1991] Merkler, D.J.; Young, S.D. Recombinant type A rat 75-kDa alpha-amidating enzyme catalyzes the conversion of glycine-extended peptides to peptide amides via an alpha-hydroxyglycine intermediate (1991), Arch. Biochem. Biophys., 289, 192-196.
[Glembotski 1984] Glembotski, C.C.; Eipper, B.A.; Mains, R.E. Characterization of a peptide alpha-amidation activity from rat anterior pituitary (1984), J. Biol. Chem., 259, 6385-6392.
[Mehta 1988] Mehta, N.M.; Gilligan, J.P.; Jones, B.N.; Bertelsen, A.H.; Roos, B.A.; Birnbaum, R.S. Purification of a peptidylglycine alpha-amidating enzyme from transplantable rat medullary thyroid carcinomas (1988), Arch. Biochem. Biophys., 261, 44-54.
[Oyarce 1993] Oyarce, A.M.; Eipper, B.A. Neurosecretory vesicles contain soluble and membrane-associated monofunctional and bifunctional peptidylglycine alpha-amidating monoxygenase proteins (1993), J. Neurochem., 60, 1105-1114.
[Girard 1999] Girard, B.; Ouafik, L.; Boudouresque, F. Characterization and regulation of peptidylglycine alpha-amidating monooxygenase (PAM) expression in H9c2 cardiac myoblasts (1999), Cell Tissue Res., 298, 489-497.
[Merkler 1995] Merkler, D.J.; Kulathila, R.; Francisco, W.A.; Ash, D.E.; Bell, J. The irreversible inactivation of two copper-dependent monooxygenases by sulfite: peptidylglycine alpha-amidating enzyme and dopamine beta-monooxygenase (1995), FEBS Lett., 366, 165-169.
[Bell 1997] Bell, J.; Ash, D.E.; Snyder, L.M.; Kulathila, R.; Blackburn, N.J.; Merkler, D.J. Structural and functional investigations on the role of zinc in bifunctional rat peptidylglycine alpha-amidating enzyme (1997), Biochemistry, 36, 16239-16246.
[Jaron 2001] Jaron, S.; Blackburn, N.J. Characterization of a half-apo derivative of peptidylglycine monooxygenase. Insight into the reactivity of each active site copper (2001), Biochemistry, 40, 6867-6875.
[Francisco 1998] Francisco, W.A.; Merkler, D.J.; Blackburn, N.J.; Klinman, J.P. Kinetic mechanism and intrinsic isotope effects for the peptidylglycine alpha-amidating enzyme reaction (1998), Biochemistry, 37, 8244-8252.
[Jaron 2002] Jaron, S.; Mains, R.E.; Eipper, B.A.; Blackburn, N.J. The catalytic role of the copper ligand H172 of peptidylglycine alpha-hydroxylating monooxygenase (PHM): a spectroscopic study of the H172A mutant (2002), Biochemistry, 41, 13274-13282.
[Francisco 2002] Francisco, W.A.; Knapp, M.J.; Blackburn, N.J.; Klinman, J.P. Hydrogen tunneling in peptidylglycine alpha-hydroxylating monooxygenase (2002), J. Am. Chem. Soc., 124, 8194-8195.
[Miller 2003] Miller, L.A.; Baumgart, L.E.; Chew, G.H.; deLong, M.A.; Galloway, L.C.; Jung, K.W.; Merkler, K.A.; Nagle, A.S.; Poore, D.D.; Yoon, C.H.; Merkler, D.J. Glutathione, S-substituted glutathiones, and leukotriene C4 as substrates for peptidylglycine alpha-amidating monooxygenase (2003), Arch. Biochem. Biophys., 412, 3-12.
[Prohaska 2005] Prohaska, J.R.; Gybina, A.A.; Broderius, M.; Brokate, B. Peptidylglycine-alpha-amidating monooxygenase activity and protein are lower in copper-deficient rats and suckling copper-deficient mice (2005), Arch. Biochem. Biophys., 434, 212-220.
[Francisco 2003] Francisco, W.A.; Blackburn, N.J.; Klinman, J.P. Oxygen and hydrogen isotope effects in an active site tyrosine to phenylalanine mutant of peptidylglycine alpha-hydroxylating monooxygenase: mechanistic implications (2003), Biochemistry, 42, 1813-1819.
[Bell 2003] Bell, J.; El Meskini, R.; D'Amato, D.; Mains, R.E.; Eipper, B.A. Mechanistic investigation of peptidylglycine alpha-hydroxylating monooxygenase via intrinsic tryptophan fluorescence and mutagenesis (2003), Biochemistry, 42, 7133-7142.
[Labrador 2004] Labrador, V.; Brun, C.; Konig, S.; Roatti, A.; Baertschi, A.J. Peptidyl-glycine alpha-amidating monooxygenase targeting and shaping of atrial secretory vesicles: inhibition by mutated N-terminal ProANP and PBA (2004), Circ. Res., 95, 98-109.
[Francisco 2004] Francisco, W.A.; Wille, G.; Smith, A.J.; Merkler, D.J.; Klinman, J.P. Investigation of the pathway for inter-copper electron transfer in peptidylglycine alpha-amidating monooxygenase (2004), J. Am. Chem. Soc., 126, 13168-13169.
[Barratt 2004] Barratt, B.J.; Easton, C.J.; Henry, D.J.; Li, I.H.; Radom, L.; Simpson, J.S. Inhibition of peptidylglycine alpha-amidating monooxygenase by exploitation of factors affecting the stability and ease of formation of glycyl radicals (2004), J. Am. Chem. Soc., 126, 13306-13311.
[Chen 2004] Chen, P.; Solomon, E.I. Oxygen activation by the noncoupled binuclear copper site in peptidylglycine alpha-hydroxylating monooxygenase. Reaction mechanism and role of the noncoupled nature of the active site (2004), J. Am. Chem. Soc., 126, 4991-5000.
[Owen 2004] Owen, T.C.; Merkler, D.J. A new proposal for the mechanism of glycine hydroxylation as catalyzed by peptidylglycine alpha-hydroxylating monooxygenase (PHM) (2004), Med. Hypotheses, 62, 392-400.
[Bauman 2006a] Bauman, A.T.; Jaron, S.; Yukl, E.T.; Burchfiel, J.R.; Blackburn, N.J. pH Dependence of peptidylglycine monooxygenase. Mechanistic implications of Cu-methionine binding dynamics (2006), Biochemistry, 45, 11140-11150.
[Bauman 2006b] Bauman, A.T.; Yukl, E.T.; Alkevich, K.; McCormack, A.L.; Blackburn, N.J. The hydrogen peroxide reactivity of peptidylglycine monooxygenase supports a Cu(II)-superoxo catalytic intermediate (2006), J. Biol. Chem., 281, 4190-4198.
[Bauer 2007] Bauer, J.D.; Sunman, J.A.; Foster, M.S.; Thompson, J.R.; Ogonowski, A.A.; Cutler, S.J.; May, S.W.; Pollock, S.H. Anti-inflammatory effects of 4-phenyl-3-butenoic acid and 5-(acetylamino)-4-oxo-6-phenyl-2-hexenoic acid methyl ester, potential inhibitors of neuropeptide bioactivation (2007), J. Pharmacol. Exp. Ther., 320, 1171-1177.
[Bauman 2007] Bauman, A.T.; Ralle, M.; Blackburn, N.J. Large scale production of the copper enzyme peptidylglycine monooxygenase using an automated bioreactor (2007), Protein Expr. Purif., 51, 34-38.
[de la Lande 2007] de la Lande, A.; Marti, S.; Parisel, O.; Moliner, V. Long distance electron-transfer mechanism in peptidylglycine alpha-hydroxylating monooxygenase: a perfect fitting for a water bridge (2007), J. Am. Chem. Soc., 129, 11700-11707.
[Merkler 2008] Merkler, D.J.; Asser, A.S.; Baumgart, L.E.; Carballo, N.; Carpenter, S.E.; Chew, G.H.; Cosner, C.C.; Dusi, J.; Galloway, L.C.; Lowe, A.B.; Lowe, E.W.; King, L.; Kendig, R.D.; Kline, P.C.; Malka, R.; Merkler, K.A.; McIntyre, N.R.; Romero, M.; Wilcox, B.J.; Owen, T.C. Substituted hippurates and hippurate analogs as substrates and inhibitors of peptidylglycine alpha-hydroxylating monooxygenase (PHM) (2008), Bioorg. Med. Chem., 16, 10061-10074.
[McIntyre 2009] McIntyre, N.R.; Lowe, E.W.; Merkler, D.J. Imino-oxy acetic acid dealkylation as evidence for an inner-sphere alcohol intermediate in the reaction catalyzed by peptidylglycine alpha-hydroxylating monooxygenase (2009), J. Am. Chem. Soc., 131, 10308-10319.
[Sharma 2009] Sharma, S.D.; Raghuraman, G.; Lee, M.S.; Prabhakar, N.R.; Kumar, G.K. Intermittent hypoxia activates peptidylglycine alpha-amidating monooxygenase in rat brain stem via reactive oxygen species-mediated proteolytic processing (2009), J. Appl. Physiol., 106, 12-19.
[Chufan 2010] Chufan, E.E.; Prigge, S.T.; Siebert, X.; Eipper, B.A.; Mains, R.E.; Amzel, L.M. Differential reactivity between two copper sites in peptidylglycine alpha-hydroxylating monooxygenase (2010), J. Am. Chem. Soc., 132, 15565-15572.
[McIntyre 2010] McIntyre, N.R.; Lowe, E.W.; Belof, J.L.; Ivkovic, M.; Shafer, J.; Space, B.; Merkler, D.J. Evidence for substrate preorganization in the peptidylglycine alpha-amidating monooxygenase reaction describing the contribution of ground state structure to hydrogen tunneling (2010), J. Am. Chem. Soc., 132, 16393-16402.
[Chauhan 2014] Chauhan, S.; Kline, C.D.; Mayfield, M.; Blackburn, N.J. Binding of copper and silver to single-site variants of peptidylglycine monooxygenase reveals the structure and chemistry of the individual metal centers (2014), Biochemistry, 53, 1069-1080 .
[Chauhan 2016] Chauhan, S.; Hosseinzadeh, P.; Lu, Y.; Blackburn, N.J. Stopped-flow studies of the reduction of the copper centers suggest a bifurcated electron transfer pathway in peptidylglycine monooxygenase (2016), Biochemistry, 55, 2008-2021 .
[Kline 2016] Kline, C.D.; Blackburn, N.J. Substrate-induced carbon monoxide reactivity suggests multiple enzyme conformations at the catalytic copper M-center of peptidylglycine monooxygenase (2016), Biochemistry, 55, 6652-6661 .
[Martin-Diaconescu 2016] Martin-Diaconescu, V.; Chacon, K.N.; Delgado-Jaime, M.U.; Sokaras, D.; Weng, T.C.; DeBeer, S.; Blackburn, N.J. Kbeta valence to core X-ray emission studies of Cu(I) binding proteins with mixed methionine-histidine coordination. Relevance to the reactivity of the M- and H-sites of peptidylglycine monooxygenase (2016), Inorg. Chem., 55, 3431-3439 .
[Abad 2014] Abad, E.; Rommel, J.B.; Kaestner, J. Reaction mechanism of the bicopper enzyme peptidylglycine alpha-hydroxylating monooxygenase (2014), J. Biol. Chem., 289, 13726-13738 .
[Bonnemaison 2015] Bonnemaison, M.L.; Baeck, N.; Duffy, M.E.; Ralle, M.; Mains, R.E.; Eipper, B.A. Adaptor protein-1 complex affects the endocytic trafficking and function of peptidylglycine alpha-amidating monooxygenase, a luminal cuproenzyme (2015), J. Biol. Chem., 290, 21264-21279 .
[McIntyre 2016] McIntyre, N.R.; Lowe, E.W.; Battistini, M.R.; Leahy, J.W.; Merkler, D.J. Inactivation of peptidylglycine alpha-hydroxylating monooxygenase by cinnamic acid analogs (2016), J. Enzyme Inhib. Med. Chem., 31, 551-562 .